L-aspartate:L-glutamine amido-ligase (AMP-forming)
KEGG reaction R00578

[Equation]
ATP + L-Aspartate + L-Glutamine + H2O <=> AMP + Diphosphate + L-Asparagine + L-Glutamate

[Compounds]
* H2O (C00001, H2O)
* ATP (C00002, C10H16N5O13P3)
* Diphosphate (C00013, H4P2O7)
* AMP (C00020, C10H14N5O7P)
* L-Glutamate (C00025, C5H9NO4)
* L-Aspartate (C00049, C4H7NO4)
* L-Glutamine (C00064, C5H10N2O3)
* L-Asparagine (C00152, C4H8N2O3)

[Substrate-product pairs]
* L-Glutamate / L-Glutamine (RC00010)
* L-Aspartate / L-Asparagine (RC00010)

[Pathways]
* Alanine, aspartate and glutamate metabolism (map00250)
* Metabolic pathways (map01100)
* Biosynthesis of secondary metabolites (map01110)
* Biosynthesis of amino acids (map01230)

[Enzymes]
* asparagine synthase (glutamine-hydrolysing) (EC 6.3.5.4)

[Orthologs]
* asparagine synthase (glutamine-hydrolysing) (asnB, ASNS, K01953): human ASNS; budding yeast ASN2, ASN1; Arabidopsis ASN1, ASN3, ASN2; E. coli asnB

[Comment]
* two-step reaction (see R00256+R00483)

[Cross-references]
* RHEA: 12231
